Type: small molecule
Organism: Homo sapiens

Targets:
- [this small molecule] up-regulates the quantity of (3S)-3-hydroxy-3-methylglutaryl-CoA (small molecule) as its precursor. PMID 11479731
- [this small molecule] up-regulates the quantity of acetyl-CoA(4-) (small molecule) as its precursor. PMID 31268215

Regulator: acetoacetyl-CoA(4-)
Identifier: CHEBI:57286